1-Methyl-3-isobutylxanthine
Drosophila melanogaster, Comparative Toxicogenomics Database, MeSH D015056

Effects on cell and tissue processes:
- [Colforsin co-treated with 1-Methyl-3-isobutylxanthine] results in decreased response to paraquat, in Nervous System (PMID 25158689)
